Farnesoid X receptor (FXR) regulates bile acid (BA) synthesis in a tissue-specific manner
Bile Acids and FXR: Novel Targets for Liver Diseases. Mary Stofan, et al. Front Med (Lausanne). 2020;7:544. PMC7516013, F2

Farnesoid X receptor (FXR) regulates bile acid (BA) synthesis in a tissue-specific manner. In the intestine, FXR activation induces fibroblast growth factor (FGF)15/19, which can go to the liver and activate the FGFR4/β-klotho dimer to activate signaling pathways in order to inhibit the expression of genes in the classical BA synthesis pathway. Hepatic FXR activation also inhibits BA synthesis, albeit to a smaller degree.

Text mining of the figure suggests these Homo sapiens genes: CYP8B1, CYP7A1, FGFR4, FGF19
Text mining of the figure suggests these Mus musculus genes: Cyp8b1, Cyp7a1, Fgfr4
